Chd8: innate immunity interactions
Curated in InnateDB. Organism: Mus musculus.

Chd8 interacts with Stat3 (physical association; Chd8 dna). chromatin immunoprecipitation assays, fibroblast, embryonic fibroblast cell line, PMID 19282476
Tet2 interacts with Chd8 (physical association). coimmunoprecipitation, dendritic cell, bone marrow, PMID 26287468